# MMP21
Type: protein
Organism: Homo sapiens
Identifier: Q8N119
Protein name: Matrix metalloproteinase-21

Targets:
1. MMP21 up-regulates ECM_disassembly (phenotype) (indirect). PMID 17318226
2. MMP21 down-regulates ECM (stimulus) (indirect). PMID 17318226